dual specificity tyrosine phosphorylation regulated kinase 1A
Class: enzyme
Family: Dyrk1 subfamily
Genes: human DYRK1A; mouse Dyrk1a; rat Dyrk1a

Ligands:
(S)-CR8 (inhibitor, inhibition; pIC50 6.1; human; PMID 29985601)
GNF2133 (inhibitor, inhibition; pIC50 8.2; human; PMID 32077280)
GNF4877 (inhibitor, inhibition; pIC50 8.2; human; PMID 26496802)
KH-CB19 (inhibitor, inhibition; pIC50 7.3; human; PMID 21276940)
ML315 (inhibitor, inhibition; pIC50 6.6; human; PMID 23642479)
cirtuvivint (inhibitor, inhibition; pIC50 9.0; human)
compound 17 [PMID: 23642479] (inhibitor, inhibition; pIC50 8.4; human; PMID 23642479)
compound 2-2c [PMID: 32003560] (inhibitor, inhibition; pIC50 7.6; human; PMID 32003560)
compound 3b [PMID: 23454515] (inhibitor, inhibition; pIC50 7.6; human; PMID 23454515)
compound 68 [PMID: 24900699] (inhibitor, inhibition; pIC50 9.8; human; PMID 24900699)
compound 72 [WO2013026806] (inhibitor, inhibition; pIC50 9.7; human)
epigallocatechin-3-gallate (inhibitor, inhibition; pIC50 6.5; human; PMID 30332747)
harmine (inhibitor, inhibition; pIC50 7.5; human; PMID 19796173)
leucettine L41 (inhibitor, inhibition; pIC50 10.4; rat; PMID 21615147)
lorecivivint (inhibitor, inhibition; pIC50 7.6; human; PMID 28888902)